Organism: Frankia casuarinae (strain DSM 45818 / CECT 9043 / HFP020203 / CcI3)

Sub-pathway: (S)-dihydroorotate from bicarbonate
Step 2 of 3: Aspartate carbamoyltransferase catalytic subunit, gene pyrB (Francci3_3202), UniProt Q2J833, EC 2.1.3.2
  carbamoyl phosphate + L-aspartate = N-carbamoyl-L-aspartate + phosphate + H(+) [RHEA:20013]
  Evidence for the pathway: by sequence model

Sub-pathway: UMP from orotate
Step 2 of 2: Orotidine 5'-phosphate decarboxylase, gene pyrF (Francci3_3197), UniProt Q2J838, EC 4.1.1.23
  orotidine 5'-phosphate + H(+) = UMP + CO2 [RHEA:11596]
  Function: Catalyzes the decarboxylation of orotidine 5'-monophosphate (OMP) to uridine 5'-monophosphate (UMP).
  Evidence for the pathway: by sequence model

Pathway: UMP biosynthesis via de novo pathway (pyrimidine metabolism) in Frankia casuarinae (strain DSM 45818 / CECT 9043 / HFP020203 / CcI3).
